Organism: Homo sapiens
Source: UniProt family, family

Members (12):
CSNK1A1, CSNK1A1L, CSNK1D, CSNK1E, CSNK1G1, CSNK1G2, CSNK1G3, TTBK1, TTBK2, VRK1, VRK2, VRK3

Category: Protein kinase superfamily, CK1 Ser/Thr protein kinase